# PDK4
Type: protein
Organism: Homo sapiens
Identifier: Q16654
Protein name: [Pyruvate dehydrogenase (acetyl-transferring)] kinase isozyme 4, mitochondrial

Targets:
1. PDK4 down-regulates the activity of PC by phosphorylation. PMID 20638986
2. PDK4 down-regulates PDHA1 by phosphorylation at Ser300, Ser293. PMID 17474719, PMID 7782287
3. PDK4 down-regulates the activity of PDHA1 by phosphorylation at Ser293, Ser232. PMID 11485553
4. PDK4 down-regulates PDHA2 by phosphorylation at Ser291. PMID 14966024